EC 2.4.1.253: baicalein 7-O-glucuronosyltransferase (BRENDA)
Reaction: UDP-D-glucuronate + baicalein = UDP + Baicalin
Class: Transferases > Glycosyltransferases > Hexosyltransferases
Synonyms: UBGAT, UDP-glucuronate:baicalein 7-O-glucuronosyltransferase
MetaCyc pathways: baicalein metabolism; wogonin metabolism

Protein:
- Scutellaria baicalensis [Wang 2006]
- Georgi; Scutellaria baicalensis, Scutellaria baicalensis Georgi [Nagashima 2000]
- UBGAT-I (Q76MR7); Scutellaria baicalensis, Scutellaria baicalensis Georgi [Yuan 2012, Qi 2016]

Natural substrates and products:
- UDP-D-glucuronate + 5,6,7-trihydroxyflavone -> UDP + 5,6,7-trihydroxyflavone-7-O-beta-D-glucuronate (i.e. 5,6,7-trihydroxy-2-phenyl-4H-chromen-4-one, i.e. baicalein. The enzyme is specific to UDP-glucuronic acid as a sugar donor and flavones with substitution ortho- to the 7-OH group such as baicalein (6-OH), scutellarein (6-OH) and wogonin (8-OMe); product: i.e. 5,6-dihydroxy-4-oxo-2-phenyl-4H-chromen-7-yl beta-D-glucopyranosiduronic acid, i.e. baicalein 7-O-glucuronide); Scutellaria baicalensis, Scutellaria baicalensis Georgi [Nagashima 2000]
- UDP-D-glucuronate + baicalein -> UDP + baicalin; Scutellaria baicalensis, Scutellaria baicalensis Georgi [Qi 2016]
- UDP-glucuronate + baicalein -> UDP + baicalin; Scutellaria baicalensis [Wang 2006]

Substrates and products:
- flavonoids lacking a substitution at the position ortho- to the 7-OH (chrysin, apigenin, luteolin, quercetin, formononetin and daidzein) do not serve as substrates; Scutellaria baicalensis, Scutellaria baicalensis Georgi [Nagashima 2000]
- UDP-D-glucuronate + 4',5,6,7-tetrahydroxyflavone -> UDP + 4',5,6,7-tetrahydroxyflavone 7-O-beta-D-glucuronate (i.e. 5,6,7-trihydroxy-2-(4-hydroxyphenyl)chromen-4-one, i.e. scutellarein. The enzyme is specific to UDP-glucuronic acid as a sugar donor and flavones with substitution ortho- to the 7-OH group such as baicalein (6-OH), scutellarein (6-OH) and wogonin (8-OMe); product: i.e. scutellarein 7-O-glucuronide); Scutellaria baicalensis, Scutellaria baicalensis Georgi [Nagashima 2000]
- UDP-D-glucuronate + 5,6,7-trihydroxyflavone -> UDP + 5,6,7-trihydroxyflavone-7-O-beta-D-glucuronate (i.e. 5,6,7-trihydroxy-2-phenyl-4H-chromen-4-one, i.e. baicalein. The enzyme is specific to UDP-glucuronic acid as a sugar donor and flavones with substitution ortho- to the 7-OH group such as baicalein (6-OH), scutellarein (6-OH) and wogonin (8-OMe); product: i.e. 5,6-dihydroxy-4-oxo-2-phenyl-4H-chromen-7-yl beta-D-glucopyranosiduronic acid, i.e. baicalein 7-O-glucuronide. Identification and quantitation of the enzyme reaction products are carried out by reversed phase-HPLC); Scutellaria baicalensis, Scutellaria baicalensis Georgi [Nagashima 2000]
- UDP-D-glucuronate + 5,7-dihydroxy-8-methoxyflavone -> UDP + 5,7-dihydroxy-8-methoxyflavone-7-O-beta-D-glucuronate (i.e. 5,7-dihydroxy-8-methoxy-2-phenylchromen-4-one, i.e. wogonin. The enzyme is specific to UDP-glucuronic acid as a sugar donor and flavones with substitution ortho- to the 7-OH group such as baicalein (6-OH), scutellarein (6-OH) and wogonin (8-OMe); product: i.e wogonin 7-O-glucuronide); Scutellaria baicalensis, Scutellaria baicalensis Georgi [Nagashima 2000]
- UDP-glucuronate + baicalein -> UDP + baicalin; Scutellaria baicalensis [Nagashima 2000]

Metals and ions:
- no divalent cation requirement; Scutellaria baicalensis [Nagashima 2000]

Inhibitors (-):
- N-ethylmaleimide has no effect in activity; Scutellaria baicalensis [Nagashima 2000]
- 4,4'-diisothiocyanostilbene-2,2'-disulfonic acid (0.1 mM, complete inhibition); Scutellaria baicalensis [Nagashima 2000]
- CuSO4 (1 mM, complete inhibition); Scutellaria baicalensis [Nagashima 2000]
- diethylpyrocarbonate (0.1 mM, 31% inhibition); Scutellaria baicalensis [Nagashima 2000]
- EDTA (5 mM, 17% inhibition); Scutellaria baicalensis [Nagashima 2000]
- FeCl2 (1 mM, complete inhibition); Scutellaria baicalensis [Nagashima 2000]
- MgCl2 (1 mM, 21.5% inhibition); Scutellaria baicalensis [Nagashima 2000]
- p-chloromercuribenzoate (0.1 mM, complete inhibition); Scutellaria baicalensis [Nagashima 2000]
- ZnCl2 (1 mM, complete inhibition); Scutellaria baicalensis [Nagashima 2000]

KM:
- 0.0524 mM for 5,6,7-trihydroxy-2-phenyl-4H-chromen-4-one (pH 7.5, 37°C); Scutellaria baicalensis [Nagashima 2000]
- 0.0729 mM for UDP-glucuronate (pH 7.5, 37°C); Scutellaria baicalensis [Nagashima 2000]
- 0.107 mM for wogonin (pH 7.5, 37°C); Scutellaria baicalensis [Nagashima 2000]
- 0.109 mM for scutellarein (pH 7.5, 37°C); Scutellaria baicalensis [Nagashima 2000]

kcat/KM:
- Vmax/Km ratio for 5,6,7-trihydroxy-2-phenyl-4H-chromen-4-one (i.e. baicalein) is: 4.9 nkat/mg*micromol, Vmax/Km ratio for scutellarein is 2.67 nkat/mg*micromol, Vmax/Km ratio for wogonin is: 1.71 nkat/mg*micromol; Scutellaria baicalensis [Nagashima 2000]

Specific activity:
- 13.5 µmol/min/mg; Scutellaria baicalensis [Nagashima 2000]

Expression:
- up-regulated (compared to the control, at the 3 day, 0.000002 mM/l and 0.0002 mM/l H2O2 promotes the expression of UDP-glucuronate baicalein 7-O-glucuronosyltransferase); Scutellaria baicalensis [Qi 2016]
- up-regulated (high temperature of 40°C increases the level of UDP-glucuronate:baicalein 7-O-glucuronosyltransferase transcripts, whereas low temperature does not affect the level of these transcripts compared with their level at 30°C. At 40°C, the expression after 40-days exposure is significantly higher than that after 30 days); Scutellaria baicalensis [Yuan 2012]
- up-regulated (the gene encoding UBGAT shows an expression peak in August); Scutellaria baicalensis [Wang 2006]

Source tissue:
- callus (callus tissue derived from the petiole of a sterile young plant); Scutellaria baicalensis [Nagashima 2000]
- root; Scutellaria baicalensis [Wang 2006, Qi 2016]

Subunits:
- homodimer (2 * 52000, does not exist or function as monomer, SDS-PAGE); Scutellaria baicalensis [Nagashima 2000]

Molecular weight:
- 110000 Da (gel filtration); Scutellaria baicalensis [Nagashima 2000]
- 52000 Da (2 * 52000, does not exist or function as monomer, SDS-PAGE); Scutellaria baicalensis [Nagashima 2000]

pH optimum:
- 7.5 (in 50 mM Tris-HCl buffer); Scutellaria baicalensis [Nagashima 2000]

Temperature optimum:
- 30-40 °C; Scutellaria baicalensis [Nagashima 2000]

pI:
- 4.8 (chromatofocusing); Scutellaria baicalensis [Nagashima 2000]

Thermal stability:
- 23 °C (50% of the activity remains after 3 h, 25% of the activity remains after 24 h); Scutellaria baicalensis [Nagashima 2000]

Storage:
- 4°C, stable for more than 2 weeks without loss of activity; Scutellaria baicalensis [Nagashima 2000]

Names used:
- UBGAT; Scutellaria baicalensis [Nagashima 2000, Wang 2006, Yuan 2012, Qi 2016]
- UDP-glucuronate baicalein 7-O-glucuronosyltransferase; Scutellaria baicalensis [Qi 2016]
- UDP-glucuronate:baicalein 7-O-glucuronosyltransferase; Scutellaria baicalensis [Wang 2006]

References:
[Nagashima 2000] Nagashima, S.; Hirotani, M.; Yoshikawa, T. Purification and characterization of UDP-glucuronate: baicalein 7-O-glucuronosyltransferase from Scutellaria baicalensis Georgi. cell suspension cultures (2000), Phytochemistry, 53, 533-538.
[Wang 2006] Wang, W.; Chen, J.-k.; Zhou, T.-s. CHS and UBGAT expression and baicalin accumulation in the roots of Scutellaria baicalensis Georgi during cultivation seasons (2006), Fudan Xuebao Ziran Kexueban, 45, 674-678.
[Yuan 2012] Yuan, Y.; Shuai, L.; Chen, S.; Huang, L.; Qin, S.; Yang, Z. Flavonoids and antioxidative enzymes in temperature-challenged roots of Scutellaria baicalensis Georgi (2012), Z. Naturforsch. C, 67, 77-85.
[Qi 2016] Qi, S.; Cao, W.; Hua, J.; Zhang, A.; Meng, X. H2O2 improves quality of radix scutellariae through anti-oxidant effect (2016), Pharmacogn. Mag., 12, 84-90 .